L-histidine biosynthesis in Thermobifida fusca (strain YX)

Class: Amino-acid biosynthesis

Sub-pathway: L-histidine from 5-phospho-alpha-D-ribose 1-diphosphate
Step 2 of 9: Phosphoribosyl-ATP pyrophosphatase, gene hisE (Tfu_0175), UniProt Q47TK1, EC 3.6.1.31
  1-(5-phospho-beta-D-ribosyl)-ATP + H2O = 1-(5-phospho-beta-D-ribosyl)-5'-AMP + diphosphate + H(+) [RHEA:22828]
  Location: Cytoplasm
  Evidence for the pathway: by sequence model
Step 3 of 9: Phosphoribosyl-AMP cyclohydrolase, gene hisI (Tfu_1159), UniProt Q47QS0, EC 3.5.4.19
  1-(5-phospho-beta-D-ribosyl)-5'-AMP + H2O = 1-(5-phospho-beta-D-ribosyl)-5-[(5-phospho-beta-D-ribosylamino)methylideneamino]imidazole-4-carboxamide [RHEA:20049]
  Cofactors: Mg(2+), Zn(2+)
  Location: Cytoplasm
  Function: Catalyzes the hydrolysis of the adenine ring of phosphoribosyl-AMP.
  Evidence for the pathway: by sequence model
Step 4 of 9: 1-(5-phosphoribosyl)-5-[(5-phosphoribosylamino)methylideneamino] imidazole-4-carboxamide isomerase, gene hisA (Tfu_1155), UniProt Q47QS4, EC 5.3.1.16
  1-(5-phospho-beta-D-ribosyl)-5-[(5-phospho-beta-D-ribosylamino)methylideneamino]imidazole-4-carboxamide = 5-[(5-phospho-1-deoxy-D-ribulos-1-ylimino)methylamino]-1-(5-phospho-beta-D-ribosyl)imidazole-4-carboxamide [RHEA:15469]
  Location: Cytoplasm
  Evidence for the pathway: by sequence model
Step 5 of 9: Imidazole glycerol phosphate synthase subunit HisF, gene hisF (Tfu_1156), UniProt Q47QS3, EC 4.3.2.10
  5-[(5-phospho-1-deoxy-D-ribulos-1-ylimino)methylamino]-1-(5-phospho-beta-D-ribosyl)imidazole-4-carboxamide + L-glutamine = D-erythro-1-(imidazol-4-yl)glycerol 3-phosphate + 5-amino-1-(5-phospho-beta-D-ribosyl)imidazole-4-carboxamide + L-glutamate + H(+) [RHEA:24793]
  Location: Cytoplasm
  Function: IGPS catalyzes the conversion of PRFAR and glutamine to IGP, AICAR and glutamate. The HisF subunit catalyzes the cyclization activity that produces IGP and AICAR from PRFAR using the ammonia provided by the HisH subunit.
  Evidence for the pathway: by sequence model
Step 5 of 9: Imidazole glycerol phosphate synthase subunit HisH, gene hisH (Tfu_1154), UniProt Q47QS5, EC 4.3.2.10, 3.5.1.2
  5-[(5-phospho-1-deoxy-D-ribulos-1-ylimino)methylamino]-1-(5-phospho-beta-D-ribosyl)imidazole-4-carboxamide + L-glutamine = D-erythro-1-(imidazol-4-yl)glycerol 3-phosphate + 5-amino-1-(5-phospho-beta-D-ribosyl)imidazole-4-carboxamide + L-glutamate + H(+) [RHEA:24793]
  L-glutamine + H2O = L-glutamate + NH4(+) [RHEA:15889]
  Location: Cytoplasm
  Function: IGPS catalyzes the conversion of PRFAR and glutamine to IGP, AICAR and glutamate. The HisH subunit catalyzes the hydrolysis of glutamine to glutamate and ammonia as part of the synthesis of IGP and AICAR. The resulting ammonia molecule is channeled to the active site of HisF.
  Evidence for the pathway: by sequence model
Step 6 of 9: Imidazoleglycerol-phosphate dehydratase, gene hisB (Tfu_1152), UniProt Q47QS7, EC 4.2.1.19
  D-erythro-1-(imidazol-4-yl)glycerol 3-phosphate = 3-(imidazol-4-yl)-2-oxopropyl phosphate + H2O [RHEA:11040]
  Location: Cytoplasm
  Evidence for the pathway: by sequence model
Step 7 of 9: Histidinol-phosphate aminotransferase, gene hisC (Tfu_1151), UniProt Q47QS8, EC 2.6.1.9
  L-histidinol phosphate + 2-oxoglutarate = 3-(imidazol-4-yl)-2-oxopropyl phosphate + L-glutamate [RHEA:23744]
  Cofactors: pyridoxal 5'-phosphate
  Evidence for the pathway: by sequence model
Step 9 of 9: Histidinol dehydrogenase, gene hisD (Tfu_1150), UniProt Q47QS9, EC 1.1.1.23
  L-histidinol + 2 NAD(+) + H2O = L-histidine + 2 NADH + 3 H(+) [RHEA:20641]
  Cofactors: Zn(2+)
  Function: Catalyzes the sequential NAD-dependent oxidations of L-histidinol to L-histidinaldehyde and then to L-histidine.
  Evidence for the pathway: by sequence model
